Signaling pathways activating ERK
Temporal pattern and synergy influence activity of ERK signaling pathways during L-LTP induction. Nadiatou T Miningou Zobon, et al. eLife. 2021;10:e64644. PMC8363267, F1

(A) Five pathways are included in the model: calcium activation of (1) RasGRF followed by RasGTP production or (2) CaMKII phosphorylation of SynGap followed by increasing RasGTP and Rap1GTP lifetime; cAMP activation of (3) Epac or (4) PKA phosphorylation of Src family kinase, leading to Rap1GTP production; Gi subtype of GTP binding protein (Giβγ) (5) recruits Src family kinase followed by activation of RasGTP. (B) Four effects of CaMKII on SynGap were evaluated. KCK: No autophosphorylation of CaMKII, KSyn1: No pCaMKII binding to SynGap, KSyn2: SynGap binds to pCaMKII, but cannot be phosphorylated, KSyn3: SynGap phosphorylated, but not dispersed to the dendrite. (C) LTP protocols: four trains of 100 Hz (each 1 s duration) spaced by different intertrial intervals: 3, 20, 40, 80, and 300 s. Figure 1—source data 1.Reactions and rate constants involved in signaling pathway leading to Ras and Rap1 activation. Figure 1—source data 2.Reactions and rate constants involved in signaling pathway of SynGap. Figure 1—source data 3.Reactions and rate constants involved in core ERK signaling pathway. Figure 1—source data 4.Reactions and rate constants involved in signaling pathways from calcium to CaMKII. Figure 1—source data 5.Reactions and rate constants involved in signaling pathways leading from cAMP to PKA. Figure 1—source data 6.Total concentrations of molecule species.
